ModelSEED biochemistry: EC 3.1.1 (part 4 of 4)

469 reactions.

5-N-acyl-L-ornithine-ester hydrolase (rxn19741): H2O + N5-ACYL-L-ORNITHINE-ESTER <=> H+ + Alcohols + N5-ACYL-L-ORNITHINE. EC 3.1.1.48; MetaCyc FUSARININE-C-ORNITHINESTERASE-RXN; also called N5-acyl-L-ornithine-ester hydrolase; fusarinine-C ornithinesterase; ornithine esterase
Sinapoylcholine sinapohydrolase (rxn01714): H2O + Sinapine => H+ + Choline + Sinapate. EC 3.1.1.49; dG'0 -4.6 +/- 0.5 kcal/mol (eQuilibrator); KEGG R02381; MetaCyc SINAPINE-ESTERASE-RXN; Rhea 10016, 10017, 10018, 10019; also called aromatic choline esterase; sinapine esterase
Wax-ester acylhydrolase (rxn06085): H2O + Wax ester <=> Long-chain alcohol + Long-chain carboxylate. EC 3.1.1.50; KEGG R02042; not balanced as written (CPDFORMERROR)
WEH (rxn27444): H2O + Wax-Esters <=> H+ + Long-Chain-Carboxylates + Long-chain-alcohols. EC 3.1.1.50; MetaCyc WAX-ESTER-HYDROLASE-RXN; also called jojoba wax esterase; wax-ester acylhydrolase; wax-ester hydrolase; not balanced as written (MI:C:-12/H:-23|CI:1)
unnamed reaction (rxn48090): H2O + Wax-Esters <=> H+ + Long-Chain-Fatty-Acids + Long-chain-alcohols. EC 3.1.1.50; MetaCyc WAX-ESTER-HYDROLASE-RXN
12,13-Diacylphorbate 12-acylhydrolase (rxn02879): H2O + Phorbol-12,13-dibutyrate => H+ + Butyrate + Phorbol 13-butanoate. EC 3.1.1.51; KEGG R04119; MetaCyc PHORBOL-DIESTER-HYDROLASE-RXN; Rhea 21316, 21317, 21318, 21319; also called PDEH; diacylphorbate 12-hydrolase; phorbol-12,13-diester 12-ester hydrolase; phorbol-diester hydrolase
1-Phosphatidyl-D-myo-inositol 2-acylhydrolase (rxn06364): H2O + 1-Phosphatidyl-myo-inositol <=> Carboxylic acid + 1-Acylglycerophosphoinositol. EC 3.1.1.52; KEGG R03360
phospholipase A2 (rxn20582): H2O + L-1-phosphatidyl-inositols <=> CPD-1115 + Carboxylates. EC 3.1.1.52; MetaCyc PHOSPHATIDYLINOSITOL-DEACYLASE-RXN; also called 1-phosphatidyl-D-myo-inositol 2-acylhydrolase; phosphatidylinositol deacylase; phosphatidylinositol phospholipase A2
unnamed reaction (rxn48243): H2O + L-1-phosphatidyl-inositols <=> 1-Acylglycerophosphoinositol + Carboxylates. EC 3.1.1.52; MetaCyc PHOSPHATIDYLINOSITOL-DEACYLASE-RXN
N-Acyl-O-acetylneuraminate O-acetylesterase (rxn01321): H2O + N-Acetyl-O-acetylneuraminate <=> Acetate + H+ + Neu5Ac. EC 3.1.1.53; KEGG R01810
N-Acetyl-9-O-acetylneuraminate 9-O-acetylhydrolase (rxn14320): H2O + N-Acetyl-9-O-acetylneuraminate => Acetate + H+ + Neu5Ac. EC 3.1.1.53; dG'0 -7.1 +/- 0.7 kcal/mol (eQuilibrator); KEGG R08601; MetaCyc RXN-13182
N-Acetyl-4-O-acetylneuraminate 4-O-acetylhydrolase (rxn14365): H2O + N-Acetyl-4-O-acetylneuraminate => Acetate + H+ + Neu5Ac. EC 3.1.1.53; dG'0 -8.6 +/- 0.7 kcal/mol (eQuilibrator); KEGG R08600; MetaCyc RXN-13181
N-Acyl-O-acetylneuraminate O-acetylesterase (rxn15264): H2O + N-Acetyl-O-acetylneuraminate <=> Acetate + H+ + N-Acetyl-alpha-neuraminate. EC 3.1.1.53; KEGG R01810
N-Acyl-O-acetylneuraminate O-acetylesterase (rxn15265): H2O + N-Acetyl-O-acetylneuraminate <=> Acetate + H+ + N-Acetyl-beta-neuraminate. EC 3.1.1.53; KEGG R01810
N-Acetyl-4-O-acetylneuraminate 4-O-acetylhydrolase (rxn15759): H2O + N-Acetyl-4-O-acetylneuraminate => Acetate + H+ + N-Acetyl-alpha-neuraminate. EC 3.1.1.53; dG'0 -8.8 +/- 0.6 kcal/mol (eQuilibrator); KEGG R08600
N-Acetyl-4-O-acetylneuraminate 4-O-acetylhydrolase (rxn15760): H2O + N-Acetyl-4-O-acetylneuraminate => Acetate + H+ + N-Acetyl-beta-neuraminate. EC 3.1.1.53; dG'0 -8.8 +/- 0.6 kcal/mol (eQuilibrator); KEGG R08600
N-Acetyl-9-O-acetylneuraminate 9-O-acetylhydrolase (rxn15761): H2O + N-Acetyl-9-O-acetylneuraminate => Acetate + H+ + N-Acetyl-alpha-neuraminate. EC 3.1.1.53; dG'0 -7.3 +/- 0.6 kcal/mol (eQuilibrator); KEGG R08601
N-Acetyl-9-O-acetylneuraminate 9-O-acetylhydrolase (rxn15762): H2O + N-Acetyl-9-O-acetylneuraminate => Acetate + H+ + N-Acetyl-beta-neuraminate. EC 3.1.1.53; dG'0 -7.3 +/- 0.6 kcal/mol (eQuilibrator); KEGG R08601
RXN-13181.c (rxn23446): H2O + N-Acetyl-4-O-acetylneuraminate => Acetate + H+ + Neu5Ac. EC 3.1.1.53; dG'0 -8.6 +/- 0.7 kcal/mol (eQuilibrator); KEGG R08600; MetaCyc RXN-13181; also called N-Acetyl-4-O-acetylneuraminate 4-O-acetylhydrolase; obsolete duplicate of rxn14365
RXN-13182.c (rxn23447): H2O + N-Acetyl-9-O-acetylneuraminate => Acetate + H+ + Neu5Ac. EC 3.1.1.53; dG'0 -7.1 +/- 0.7 kcal/mol (eQuilibrator); KEGG R08601; MetaCyc RXN-13182; also called N-Acetyl-9-O-acetylneuraminate 9-O-acetylhydrolase; obsolete duplicate of rxn14320
sialate 9(4)-O-acetylesterase (rxn27203): H2O + N-ACETYL-O-ACETYLNEURAMINATE => Acetate + H+ + Neu5Ac. EC 3.1.1.53; dG'0 -7.1 +/- 0.7 kcal/mol (eQuilibrator); MetaCyc SIALATE-O-ACETYLESTERASE-RXN; also called N-acetylneuraminate acetyltransferase; N-acyl-O-acetylneuraminate O-acetylhydrolase; sialate O-acetylesterase; sialidase
5-(4-Acetoxybut-1-ynyl)-2,2'-bithiophene O-acetylhydrolase (rxn03098): H2O + 5-(4-Acetoxybut-1-ynyl)-2,2'-bithiophene => Acetate + H+ + 5-(4-Hydroxybut-1-ynyl)-2,2'-bithiophene. EC 3.1.1.54; dG'0 -7.3 +/- 0.6 kcal/mol (eQuilibrator); KEGG R04490; MetaCyc 3.1.1.54-RXN; Rhea 11548, 11549, 11550, 11551; also called 5-(4-acetoxy-1-butynyl)-2,2'-bithiophene:acetate esterase; acetoxybutynylbithiophene deacetylase; acetoxybutynylbithiophene esterase
Acetylsalicylate O-acetylhydrolase (rxn02108): H2O + Aspirin => Acetate + H+ + SALC. EC 3.1.1.55; dG'0 -13.5 +/- 0.8 kcal/mol (eQuilibrator); KEGG R02942; MetaCyc ACETYLSALICYLATE-DEACETYLASE-RXN; Rhea 11752, 11753, 11754, 11755; also called acetylsalicylate deacetylase; acetylsalicylic acid esterase; aspirin esterase; aspirin hydrolase
4-Methylumbelliferyl-acetate acylhydrolase (rxn02892): H2O + 4-Methylumbelliferyl acetate => Acetate + H+ + Hymecromone. EC 3.1.1.56; dG'0 -13.6 +/- 0.8 kcal/mol (eQuilibrator); KEGG R04141; MetaCyc 3.1.1.56-RXN; Rhea 12208, 12209, 12210, 12211; also called esterase D; methylumbelliferyl-acetate deacetylase
2-pyrone-4,6-dicarboxylate lactonohydrolase (rxn02980): H2O + 2-Pyrone-4,6-dicarboxylate => H+ + 4-Carboxy-2-hydroxyhexa-2,4-dienedioate. EC 3.1.1.57; KEGG R04277
2-pyrone-4,6-dicarboxylate hydrolase (rxn23791): H2O + 2-Pyrone-4,6-dicarboxylate => H+ + 4-Oxalomesaconate. EC 3.1.1.57; KEGG R04277; MetaCyc RXN-2462; also called 2-oxo-2H-pyran-4,6-dicarboxylate lactonohydrolase; 2-pyrone-4,6-dicarboxylate lactonase; 2-pyrone-4,6-dicarboxylate lactonohydrolase
N-Acetyl-D-galactosaminoglycan acetylhydrolase (rxn06603): H2O + N-Acetyl-D-galactosaminoglycan <=> Acetate + D-Galactosaminoglycan. EC 3.1.1.58; KEGG R04146; not balanced as written (CPDFORMERROR)
polysaccharide deacetylase (misleading) (rxn17776): H2O + CPD-8573 <=> Acetate + H+ + CPD-8572. EC 3.1.1.58; MetaCyc 3.1.1.58-RXN; also called N-acetyl galactosaminoglycan deacetylase; N-acetyl-D-galactosaminoglycan acetylhydrolase; N-acetylgalactosaminoglycan deacetylase; Vi-polysaccharide deacetylase; not balanced as written (MI:C:3/H:5/N:1/O:1/R:2|CI:2)
unnamed reaction (rxn43582): H2O + D-Gal-NAc--Glycoproteins <=> Acetate + CPD-8572. EC 3.1.1.58; MetaCyc 3.1.1.58-RXN
methyl-(2E,6E)-(10R,11S)-10,11-epoxy-3,7,11-trimethyl-trideca-2,6-dienoate acylhydrolase (rxn03160): H2O + Methyl (2E,6E)-(10R,11S)-10,11-epoxy-3,7,11-trimethyltrideca-2,6-dienoate <=> H+ + Methanol + (2E,6E)-10,11-Epoxy-3,7,11-trimethyltridecadienoic acid. EC 3.1.1.59; KEGG R04608; MetaCyc JUVENILE-HORMONE-ESTERASE-RXN; Rhea 16393, 16394, 16395, 16396; also called JH-esterase; Methyl-(2E,6E)-(10R,11S)-10,11-epoxy-3,7,11-trimethyl-trideca-2,6-; dienoate acylhydrolase; juvenile hormone analog esterase
juvenile hormone III acylhydrolase (rxn11535): H2O + Juvenile hormone III <=> H+ + Methanol + Juvenile hormone III acid. EC 3.1.1.59; KEGG R08149; MetaCyc JUVENILE-HORMONE-ESTERASE-RXN; Rhea 46912, 46913, 46914, 46915
R08150 (rxn11536): H2O + (10S)-Juvenile hormone III diol <=> H+ + Methanol + (10S)-Juvenile hormone III acid diol. EC 3.1.1.59; KEGG R08150
Bis(2-ethylhexyl)phthalate acylhydrolase (rxn02932): H2O + Dioctyl phthalate => H+ + 2-Ethyl-1-hexanol + 2-Ethylhexyl phthalate. EC 3.1.1.60; dG'0 -5.7 +/- 0.6 kcal/mol (eQuilibrator); KEGG R04202; MetaCyc BIS2-ETHYLHEXYLPHTHALATE-ESTERASE-RXN; Rhea 15529, 15530, 15531, 15532; also called DEHP esterase; bis(2-ethylhexyl)phthalate esterase
Protein-L-glutamate-O4-methyl-ester acylhydrolase (rxn06196): H2O + Protein glutamate methyl ester <=> H+ + Methanol + Protein glutamate. EC 3.1.1.61; KEGG R02624
protein-glutamate methylesterase (rxn20185): H2O + protein-L-glutamate-O4-methyl-ester <=> H+ + Methanol + Protein-Glutamates. EC 3.1.1.61; MetaCyc MCPMETEST-RXN; also called CheB methylesterase; PME; chemotaxis-specific methylesterase; methyl-accepting chemotaxis protein methyl-esterase
unnamed reaction (rxn40889): H2O + protein-L-glutamate-O4-methyl-ester <=> H+ + Methanol + Protein-alpha-L-Glutamates. EC 3.1.1.61; MetaCyc MCPMETEST-RXN
11-cis-Retinyl-palmitate acylhydrolase (rxn02184): H2O + 11-cis-Retinyl palmitate => H+ + Palmitate + 11-cis-Retinol. EC 3.1.1.63; dG'0 3.6 +/- 0.0 kcal/mol (openTECR); KEGG R03049; MetaCyc 11-CIS-RETINYL-PALMITATE-HYDROLASE-RXN; Rhea 19697, 19698, 19699, 19700; also called 11-cis-retinol palmitate esterase; 11-cis-retinyl-palmitate hydrolase; RPH
retinyl ester hydrolase (rxn23005): H2O + 11-Cis-Retinyl-Esters <=> 11-cis-Retinol + Fatty-Acids. EC 3.1.1.63; MetaCyc RXN-12564
all-trans-retinyl ester acylhydrolase, 11-cis-retinol forming (rxn11898): H2O + Retinyl ester <=> Carboxylic acid + 11-cis-Retinol. EC 3.1.1.64; KEGG R08388; Rhea 31771, 31772, 31773, 31774; also called all-trans-retinyl ester isomerohydrolase
retinol isomerase (ambiguous) (rxn22992): H2O + All-trans-Retinyl-Esters <=> 11-cis-Retinol + Fatty-Acids. EC 3.1.1.64; MetaCyc RXN-12550; also called RPE65 (gene name); all-trans-retinol isomerase:hydrolase (ambiguous); all-trans-retinyl ester acylhydrolase, 11-cis retinol forming; all-trans-retinyl-palmitate hydrolase (ambiguous)
all-trans-retinyl ester isomerohydrolase (palmitate-utilizing) (rxn35465): H2O + Retinol palmitate <=> H+ + Palmitate + 11-cis-Retinol. EC 3.1.1.64; dG'0 3.6 +/- 0.0 kcal/mol (openTECR); MetaCyc RXN-14038; Rhea 31775, 31776, 31777, 31778
L-rhamno-1,4-lactone lactonohydrolase (rxn02675): H2O + L-Rhamno-1,4-lactone => H+ + L-Rhamnonate. EC 3.1.1.65; dG'0 -5.9 +/- 0.6 kcal/mol (eQuilibrator); KEGG R03772; MetaCyc L-RHAMNONO-14-LACTONASE-RXN; Rhea 10288, 10289, 10290, 10291; also called L-rhamno-gamma-lactonase; L-rhamnonate dehydratase; L-rhamnono-1,4-lactonase; L-rhamnono-1,4-lactone lactonohydrolase
5-(3,4-Diacetoxybut-1-ynyl)-2,2'-bithiophene acetylhydrolase (rxn03119): H2O + 5-(3,4-Diacetoxybut-1-ynyl)-2,2'-bithiophene => Acetate + H+ + 5-(3-Hydroxy-4-acetoxybut-1-ynyl)-2,2'-bithiophene. EC 3.1.1.66; dG'0 -8.3 +/- 0.6 kcal/mol (eQuilibrator); KEGG R04525; MetaCyc 3.1.1.66-RXN; Rhea 16313, 16314, 16315, 16316; also called 3,4-diacetoxybutinylbithiophene:4-acetate esterase; 5-(3,4-diacetoxybut-1-ynyl)-2,2'-bithiophene deacetylase; diacetoxybutynylbithiophene acetate esterase
Long-chain-acyl-ethyl-ester acylhydrolase (rxn06215): H2O + Long-chain-fatty-acyl ethyl ester <=> Ethanol + Higher fatty acid. EC 3.1.1.67; KEGG R02682; not balanced as written (MI:C:2/H:4)
fatty-acyl-ethyl-ester synthase (rxn19695): H2O + Long-Chain-Acyl-Ethyl-Esters <=> H+ + Ethanol + Long-Chain-Fatty-Acids. EC 3.1.1.67; MetaCyc FATTY-ACYL-ETHYL-ESTER-SYNTHASE-RXN; also called FAEES; long-chain-fatty-acyl-ethyl-ester acylhydrolase
D-Xylonolactone lactonohydrolase (rxn01751): H2O + D-Xylonolactone => H+ + D-Xylonate. EC 3.1.1.68; dG'0 -4.5 +/- 0.6 kcal/mol (eQuilibrator); KEGG R02427
D-Xylono-1,4-lactone lactonohydrolase (rxn01752): H2O + D-Xylono-1,4-lactone => H+ + D-Xylonate. EC 3.1.1.68; dG'0 -5.9 +/- 0.6 kcal/mol (eQuilibrator); KEGG R02428
xylono-1,4-lactonase (rxn27447): H2O + D-Xylono-1,4-lactone => H+ + D-xylonate. EC 3.1.1.68; dG'0 -5.9 +/- 0.6 kcal/mol (eQuilibrator); MetaCyc RXN-19753, XYLONO-14-LACTONASE-RXN; Rhea 18341, 18342, 18343, 18344; also called D-xylono-1,4-lactone lactonohydrolase; xylono-gamma-lactonase; xylonolactonase
Cetraxate-benzyl-ester benzylhydrolase (rxn02579): H2O + Cetraxate benzyl ester => H+ + Phenylcarbinol + Cetraxate. EC 3.1.1.70; dG'0 -4.9 +/- 0.6 kcal/mol (eQuilibrator); KEGG R03612; MetaCyc CETRAXATE-BENZYLESTERASE-RXN; Rhea 23460, 23461, 23462, 23463; also called cetraxate benzylesterase
2-Acetyl-1-alkyl-sn-glycerol acetylhydrolase (rxn06567): H2O + 1-Alkyl-2-acetyl-sn-glycerol <=> Acetate + H+ + 1-Alkyl-sn-glycerol. EC 3.1.1.71; KEGG R04043; MetaCyc 3.1.1.71-RXN; Rhea 11552, 11553, 11554, 11555; also called acetylalkylglycerol acetylhydrolase; alkylacetylglycerol acetylhydrolase
acetylxylan esterase (rxn17778): H2O + Acetylxylan <=> Acetate + Xylans. EC 3.1.1.72; MetaCyc 3.1.1.72-RXN; not balanced as written (CPDFORMERROR)
4-hydroxy-3-methoxycinnamoyl-sugar hydrolase (rxn07229): H2O + Feruloyl-polysaccharide <=> Ferulate + Glycan. EC 3.1.1.73; KEGG R07292; not balanced as written (CPDFORMERROR)
FAE-III, cinnamoyl ester hydrolase, FAEA, cinnAE, FAE-I, FAE-II (rxn17779): H2O + Feruloyl-polysaccharides <=> 2 H+ + Ferulate + Polysaccharides. EC 3.1.1.73; MetaCyc 3.1.1.73-RXN; also called 4-hydroxy-3-methoxycinnamoyl-sugar hydrolase; ferulic acid esterase, hydroxycinnamoyl esterase, hemicellulase accessory enzymes; feruloyl esterase; not balanced as written (CI:1)
cutin hydrolase (rxn06970): H2O + Cutin <=> Cutin monomer. EC 3.1.1.74; KEGG R05793; not balanced as written (CPDFORMERROR)
cutinase (rxn17780): H2O + Cutins <=> Cutin-Monomers. EC 3.1.1.74; MetaCyc 3.1.1.74-RXN; also called cutin hydrolase; not balanced as written (CPDFORMERROR)
R05118 (rxn06858): H2O + Poly-beta-hydroxybutyrate <=> H+ + (R)-3-((R)-3-Hydroxybutanoyloxy)butanoate + ((R)-3-Hydroxybutanoyl)(n-2). EC 3.1.1.75; KEGG R05118; not balanced as written (MI:C:12/H:18/O:7/R:-1|CI:-1)
poly[(R)-3-hydroxybutyrate] hydrolase (rxn06974): H2O <=> Poly[(R)-3-hydroxybutanoate]x. EC 3.1.1.75; KEGG R05797; not balanced as written (MI:C:4/H:4/O:1/R:2)
poly[(R)-3-hydroxybutanoate] hydrolase (rxn17781): H2O => (R)-3-Hydroxybutanoate. EC 3.1.1.75; dG'0 -64.9 +/- 0.5 kcal/mol (Group contribution); MetaCyc 3.1.1.75-RXN; also called PHB depolymerase; poly(3-hydroxybutyrate) depolymerase; poly(3HB) depolymerase; poly(HA) depolymerase; not balanced as written (MI:C:4/H:5/O:2|CI:-1)
poly[(R)-3-hydroxyoctanoate] hydrolase (rxn06973): H2O <=> Poly[(R)-3-hydroxyoctanoate]x. EC 3.1.1.76; KEGG R05796; not balanced as written (MI:C:8/H:12/O:1/R:2)
poly(3-hydroxyoctanoate) depolymerase (rxn17782): H2O <=> Poly-3-hydroxyoctanoate. EC 3.1.1.76; MetaCyc 3.1.1.76-RXN; also called PHO depolymerase, poly(3HO) depolymerase; poly(HA) depolymerase; poly(HAMCL) depolymerase; poly[(R)-3-hydroxyoctanoate] hydrolase; not balanced as written (MI:C:24/H:40/O:6/R:1|CI:-1)
acyloxyacyl hydrolase (rxn06969): 2 H2O + 3-(Acyloxy)acyl group of bacterial toxin <=> 2 Carboxylic acid + 3-Hydroxyacyl group of bacterial toxin. EC 3.1.1.77; KEGG R05792
acyloxyacyl hydrolase (rxn17783): 3-ACYLOXYACYL-GROUP-OF-BACTERIAL-TOXIN <=> 3-HYDROXYACYL-GROUP-OF-BACTERIAL-TOXIN + Fatty-Acids. EC 3.1.1.77; MetaCyc 3.1.1.77-RXN; not balanced as written (MI:C:-3/H:-4/O:1)
unnamed reaction (rxn40930): H2O + 3-ACYLOXYACYL-GROUP-OF-BACTERIAL-TOXIN <=> H+ + 3-HYDROXYACYL-GROUP-OF-BACTERIAL-TOXIN + Fatty-Acids. EC 3.1.1.77; MetaCyc 3.1.1.77-RXN; not balanced as written (MI:C:-3/H:-5|CI:1)
polyneuridine aldehyde hydrolase (decarboxylating) (rxn04058): H2O + Polyneuridine aldehyde <=> CO2 + Methanol + 16-Epivellosimine. EC 3.1.1.78; KEGG R05825; MetaCyc 3.1.1.78-RXN; also called PNAE; polyneuridine aldehyde esterase; polyneuridine-aldehyde esterase
hormone-sensitive lipase (rxn24525): H2O + Diacylglycerides <=> Carboxylates + Monoacylglycerols. EC 3.1.1.79; MetaCyc RXN-7950; also called HSL; diacylglycerol acylhydrolase; not balanced as written (CPDFORMERROR)
hormone-sensitive lipase (rxn24527): H2O + Monoacylglycerols <=> Glycerol + Carboxylates. EC 3.1.1.79; MetaCyc RXN-7952; also called HSL; diacylglycerol acylhydrolase; not balanced as written (CPDFORMERROR)
unnamed reaction (rxn42039): H2O + Diacylglycerides <=> H+ + Fatty-Acids + Monoacylglycerols. EC 3.1.1.79; MetaCyc RXN-19279; not balanced as written (CPDFORMERROR)
17-O-acetylnorajmaline O-acetylhydrolase (rxn04110): H2O + 17-O-Acetylnorajmaline <=> Acetate + H+ + Norajmaline. EC 3.1.1.80; KEGG R05880; MetaCyc RXN-8220, RXN-8653; also called 17-O-acetylajmaline O-acetylhydrolase; 2beta(R)-17-O-acetylajmalan:acetylesterase; AAE; acetylajmalan esterase
17-O-acetylajmaline O-acetylhydrolase (rxn07344): H2O + 17-O-Acetylajmaline <=> Acetate + H+ + Ajmaline. EC 3.1.1.80; KEGG R07513; MetaCyc RXN-8652; also called 2beta(R)-17-O-acetylajmalan:acetylesterase; AAE; acetylajmalan esterase; acetylajmaline esterase
unnamed reaction (rxn40834): H2O + 17-O-Acetylajmaline <=> Acetate + H+ + ajmaline. EC 3.1.1.80; MetaCyc RXN-8222
N-acyl-L-homoserine-lactone lactonohydrolase (rxn14399): H2O + N-Acyl-L-homoserine lactone <=> H+ + N-Acyl-L-homoserine. EC 3.1.1.81; KEGG R08970
AiiA lactonase (rxn17784): H2O + Acyl-homoserine-lactones <=> H+ + Acyl-homoserines. EC 3.1.1.81; MetaCyc 3.1.1.81-RXN; also called AHL lactonase; AHL-degrading enzyme; AHL-inactivating enzyme; AHLase
Quorum-quenching N-acyl-homoserine lactonase (rxn17785): H2O + N-(3-Oxohexanoyl)homoserine lactone => H+ + N-(3-oxohexanoyl)-L-homoserine. EC 3.1.1.81; MetaCyc RXN-10051
Quorum-quenching N-acyl-homoserine lactonase (rxn17786): H2O + AI-1 (Vibrio harveyi) => H+ + N-(3-hydroxybutanoyl)-L-homoserine. EC 3.1.1.81; MetaCyc RXN-10048
Quorum-quenching N-acyl-homoserine lactonase (rxn17787): H2O + OOHL => H+ + N-(3-oxooctanoyl)-L-homoserine. EC 3.1.1.81; MetaCyc RXN-10047
Quorum-quenching N-acyl-homoserine lactonase (rxn17788): H2O + N-(3-oxo-dodecanoyl)-L-homoserine lactone => H+ + N-(3-oxododecanoyl)-L-homoserine. EC 3.1.1.81; MetaCyc RXN-10049
Quorum-quenching N-acyl-homoserine lactonase (rxn17789): H2O + N-Butyryl-L-homoserine lactone => H+ + 2 -(Butylamido)-4-hydroxybutanoic acid. EC 3.1.1.81; MetaCyc RXN-10050
Quorum-quenching N-acyl-homoserine lactonase (rxn17790): H2O + AI-1-2 (Vibrio fischeri) => H+ + N-(octanoyl)-L-homoserine. EC 3.1.1.81; MetaCyc RXN-10052
pheophorbide-a hydrolase (decarboxylating) (rxn13971): H2O + Pheophorbide a => CO2 + Methanol + Pyropheophorbide a. EC 3.1.1.82; KEGG R08974; MetaCyc 3.1.1.82-RXN; Rhea 32483, 32484, 32485, 32486; also called PPD; phedase; pheophorbidase; pheophorbide-a hydrolase
pheophorbide-a hydrolase (rxn15884): H2O + Pheophorbide a <=> H+ + Methanol + C-132-Carboxypyropheophorbide a. EC 3.1.1.82; KEGG R08975; MetaCyc RXN-13938; Rhea 24776, 24777, 24778, 24779
R08976 (rxn15885): H+ + C-132-Carboxypyropheophorbide a => CO2 + Pyropheophorbide a. EC 3.1.1.82; KEGG R08976; MetaCyc RXN-13939; Rhea 24780, 24781, 24782, 24783
monoterpene epsilon-lactone hydrolase (rxn04256): (4R,7R)-4-Isopropenyl-7-methyl-2-oxo-oxepanone => (3R)-6-Hydroxy-3-isopropenyl-heptanoate. EC 3.1.1.83; KEGG R06390; not balanced as written (MI:H:1/O:1|CI:-1)
isopropenylmethyloxepan-2-one lactonohydrolase (rxn04257): (3S,6R)-6-Isopropenyl-3-methyl-2-oxo-oxepanone => (5R)-6-Hydroxy-5-isopropenyl-2-methylhexanoate. EC 3.1.1.83; KEGG R06391; not balanced as written (MI:H:1/O:1|CI:-1)
monoterpene epsilon-lactone hydrolase (rxn04259): (3S,6S)-6-Isopropenyl-3-methyl-2-oxo-oxepanone => (5S)-6-Hydroxy-5-isopropenyl-2-methylhexanoate. EC 3.1.1.83; KEGG R06393; not balanced as written (MI:H:1/O:1|CI:-1)
4-isopropenyl-7-methyloxepan-2-one lactonohydrolase (rxn14136): H2O + (4S,7R)-4-Isopropenyl-7-methyl-2-oxo-oxepanone => H+ + (3S)-6-Hydroxy-3-isopropenyl-heptanoate. EC 3.1.1.83; KEGG R06392
7-isopropyl-4-methyloxepan-2-one lactonohydrolase (rxn14397): H2O + 7-Isopropyl-4-methyloxepan-2-one => H+ + 6-Hydroxy-3,7-dimethyloctanoate. EC 3.1.1.83; KEGG R08979; Rhea 32595, 32596, 32597, 32598
7-isopropyl-4-methyloxepan-2-one lactonohydrolase (rxn15886): H2O + Mentholactone => H+ + 6-Hydroxy-3,7-dimethyloctanoate. EC 3.1.1.83; KEGG R08979
monoterpene epsilon-lactone hydrolase (rxn25538): H2O + 4-isopropenyl-7-methyloxepan-2-one => H+ + 6-Hydroxy-3-isopropenylheptanoates. EC 3.1.1.83; MetaCyc RXN-9393; Rhea 32507, 32508, 32509, 32510; also called MLH; isoprop(en)ylmethyloxepan-2-one lactonohydrolase
RXN-9394.c (rxn25539): H2O + (4R,7R)-4-Isopropenyl-7-methyl-2-oxo-oxepanone => H+ + (3R,6R)-6-hydroxy-3-isopropenylheptanoate. EC 3.1.1.83; MetaCyc RXN-9394; Rhea 32511, 32512, 32513, 32514
RXN-9421.c (rxn25540): H2O + (4S,7R)-4-Isopropenyl-7-methyl-2-oxo-oxepanone => H+ + (3S,6R)-6-hydroxy-3-isopropenyl-heptanoate. EC 3.1.1.83; MetaCyc RXN-9421; Rhea 32515, 32516, 32517, 32518
RXN-9432.c (rxn25564): H2O + (3S,6S)-6-Isopropenyl-3-methyl-2-oxo-oxepanone => H+ + CPD-10072. EC 3.1.1.83; MetaCyc RXN-9432
RXN-9436.c (rxn25565): H2O + (3S,6R)-6-Isopropenyl-3-methyl-2-oxo-oxepanone => H+ + CPD-10071. EC 3.1.1.83; MetaCyc RXN-9436
RXN-9443.c (rxn25573): H2O + 6-isopropenyl-3-methyloxepan-2-one => H+ + 6-H-5-I-2-methylhexanoates. EC 3.1.1.83; MetaCyc RXN-9443
monoterpene epsilon-lactone hydrolase (rxn25959): H2O + 7-isopropyl-4-methyloxepan-2-ones => H+ + 6-Hydroxy-37-dimethyloctanoate. EC 3.1.1.83; MetaCyc RXN-9984; also called MLH; isoprop(en)ylmethyloxepan-2-one lactonohydrolase
pimelyl-[acyl-carrier protein] methyl ester hydrolase (rxn16573): H2O + Pimelyl-[acyl-carrier protein] methyl ester <=> Methanol + Pimelyl-[acyl-carrier protein]. EC 3.1.1.85; KEGG R09725; MetaCyc RXN-11483; also called BioH; pimeloyl-[acyl-carrier protein]-methyl-ester hydrolase; pimelyl-[acyl-carrier protein] methyl ester esterase
RGAE (rxn22387): H2O + 2-O-acetyl-Rhamnogalacturns <=> Acetate + Rhamnogalacturonans-I. EC 3.1.1.86; MetaCyc RXN-12097; also called rhamnogalacturonan 2/3-O-acetyl-alpha-D-galacturonate O-acetylhydrolase; rhamnogalacturonan acetylesterase; not balanced as written (MI:C:-2/H:-3/O:-1|CI:-1)
RGAE (rxn22388): H2O + 3-O-acetyl-Rhamnogalacturns <=> Acetate + Rhamnogalacturonans-I. EC 3.1.1.86; MetaCyc RXN-12098; also called rhamnogalacturonan 2/3-O-acetyl-alpha-D-galacturonate O-acetylhydrolase; rhamnogalacturonan acetylesterase; not balanced as written (MI:C:-2/H:-3/O:-1|CI:-1)
fumonisin B1 acylhydrolase (rxn16519): 2 H2O + Fumonisin B1 => 2 H+ + 2 tricarballylate + Aminopentol. EC 3.1.1.87; KEGG R09674; MetaCyc RXN-12265; Rhea 30363, 30364, 30365, 30366; also called fumD (gene name); fumonisin B1 esterase
trans-Permethrin acylhydrolase (rxn16572): H2O + trans-Permethrin => H+ + (3-Phenoxyphenyl)methanol + (1S,3R)-3-(2,2-Dichloroethenyl)-2,2-dimethylcyclopropanecarboxylate. EC 3.1.1.88; dG'0 -5.7 +/- 0.6 kcal/mol (eQuilibrator); KEGG R09724; MetaCyc RXN-12167; Rhea 30283, 30284, 30285, 30286; also called EstP; PytH; permethrinase; pyrethroid hydrolase
PPME1 (rxn22776): H2O + Phosphatase-2A-leucine-methyl-ester <=> H+ + Methanol + Phosphatase-2A-leucine. EC 3.1.1.89; MetaCyc RXN-12322; also called PME-1; [phosphatase 2A protein]-leucine ester acylhydrolase; protein phosphatase methylesterase-1
all-trans-retinyl ester acylhydrolase, 13-cis retinol forming (rxn16667): H2O + Retinyl ester <=> Fatty acid + 13-cis-Retinol. EC 3.1.1.90; KEGG R09826
all-trans-retinyl ester 13-cis isomerohydrolase (rxn23013): H2O + All-trans-Retinyl-Esters <=> 13-cis-Retinol + Fatty-Acids. EC 3.1.1.90; MetaCyc RXN-12576; also called all-trans-retinyl ester acylhydrolase, 13-cis retinol forming
mycophenolic acid O-acyl-glucuronide-ester hydrolase (rxn40028): H2O + Mycophenolic acid O-acyl-glucuronide => H+ + Glucuronate + Mycophenolate. EC 3.1.1.93; dG'0 -7.1 +/- 0.7 kcal/mol (eQuilibrator); KEGG R10134; MetaCyc RXN-13605; Rhea 34179, 34180, 34181, 34182
RXN-9493.c (rxn25620): H2O + 9,10-Anthracenedione, 2-(3-(acetyloxy)-1-(hydroxymethyl)propyl)-1,3,6,8-tetrahydroxy-, (-)- => Acetate + 9,10-anthracenedione, 1,3,6,8-tetrahydroxy-2-(3-hydroxy-1-(hydroxymethyl)propyl)-, (-)-. EC 3.1.1.94; MetaCyc RXN-9493
versiconol acetate O-acetylhydrolase (rxn40207): H2O + Versiconol acetate <=> Acetate + Versiconol. EC 3.1.1.94; KEGG R10398; Rhea 35719, 35720, 35721, 35722
aclacinomycin T acylhydrolase (rxn40316): H2O + Aclacinomycin T <=> H+ + Methanol + 15-Demethylaclacinomycin T. EC 3.1.1.95; KEGG R10545; MetaCyc RXN-14703; Rhea 37891, 37892, 37893, 37894
unnamed reaction (rxn43070): H2O + epsilon-Rhodomycinone <=> H+ + Methanol + 15-demethoxy-epsilon-rhodomycinone. EC 3.1.1.95; MetaCyc RXN-14865
unnamed reaction (rxn43167): H2O + H+ + D-Tryptophanyl-tRNA-Trp <=> D-Tryptophan + TRP-tRNAs. EC 3.1.1.96; MetaCyc RXN-19729
unnamed reaction (rxn44006): H2O + Diphthine-methyl-ester-EF2 <=> H+ + Methanol + DIPHTINE. EC 3.1.1.97; MetaCyc RXN-15776; not balanced as written (MI:+:-1)
unnamed reaction (rxn41337): H2O + Wnt-Protein-O-9Z-hexadecenoyl-L-serine <=> H+ + Palmitoleic acid + Myosin light chain. EC 3.1.1.98; MetaCyc RXN-16482; Rhea 45340, 45341, 45342, 45343; not balanced as written (MI:C:-2/H:-5/R:-1|CI:-3)
unnamed reaction (rxn41692): H2O + 6-deoxy-6-sulfo-D-glucono-1,5-lactone <=> H+ + 6-deoxy-6-sulfo-D-gluconate. EC 3.1.1.99; dG'0 -4.7 +/- 0.6 kcal/mol (eQuilibrator); MetaCyc RXN-17095; Rhea 47908, 47909, 47910, 47911
unnamed reaction (rxn45251): H2O + Chlorophyllide <=> CO2 + Methanol + 3V[E,M]-bacteriochlorophyllide d. EC 3.1.1.100; MetaCyc RXN-17429
unnamed reaction (rxn40702): H2O => 4-[(2-hydroxyethoxy)carbonyl]benzoate. EC 3.1.1.101; MetaCyc RXN-17825; not balanced as written (MI:C:10/H:7/O:4|CI:-1)
unnamed reaction (rxn41608): H2O + 4-[(2-hydroxyethoxy)carbonyl]benzoate => H+ + 1,2-Ethanediol + Terephthalate. EC 3.1.1.102; dG'0 -6.1 +/- 0.6 kcal/mol (eQuilibrator); MetaCyc RXN-17826; Rhea 49532, 49533, 49534, 49535
unnamed reaction (rxn44899): H2O + Rbo-P-Teichoic-aureus-peptidoglycan <=> H+ + D-Alanine + CPD-19304. EC 3.1.1.103; MetaCyc RXN-18010; also called [(2-GlcNAc)-Rib-ol-P]n-[Gro-P]m-beta-D-ManNAc-(1->4)-alpha-D-GlcNAc-P-peptidoglycan